Reaction: N-acetyl-D-galactosamine + Globoside = Forssman antigen + H2O
Not balanced or not checked.
Compounds:
- N-acetyl-D-galactosamine (MNXM1105933; chebi:28037), C8H15NO6, charge 0, SMILES CC(=O)N[C@H]1C(O)O[C@H](CO)[C@H](O)[C@@H]1O
- Globoside (MNXM736490; keggG:G00094)
- Forssman antigen (MNXM734241; keggG:G00095)
- H2O (WATER; mnx:WATER), H2O, charge 0, SMILES [H]O[H]

The same reaction in each source database:
- KEGG: H2O + Forssman antigen <=> N-Acetyl-D-galactosamine + Globoside

Names: alpha-N-acetylgalactosaminidase
EC numbers: 3.2.1.49 (alpha-N-acetylgalactosaminidase)
Source identifiers: KEGG R05966
MetaNetX MNXR148583
